# Deleted entry
EC 1.5.3.8
Class: Oxidoreductases > Acting on the CH-NH group of donors > With oxygen as acceptor

## Comment
- Deleted entry: (S)-tetrahydroprotoberberine oxidase. Now included with EC 1.3.3.8, tetrahydroberberine oxidase

## History
- EC 1.5.3.8 created 1989, deleted 1992
